Thyroxine
Clarias batrachus, Comparative Toxicogenomics Database, MeSH D013974

Interactions in context:
- Cycloheximide inhibits the reaction [Thyroxine inhibits the reaction [Thiourea results in decreased activity of CS protein]] (PMID 12658717)
- Dactinomycin inhibits the reaction [Thyroxine inhibits the reaction [Thiourea results in decreased activity of CS protein]] (PMID 12658717)
- Thyroxine inhibits the reaction [Thiourea results in decreased activity of CS protein] (PMID 12658717)
- Thyroxine inhibits the reaction [Thiourea results in decreased expression of CS mRNA] (PMID 12658717)
- Thyroxine inhibits the reaction [Thiourea results in increased activity of G6PD protein] (PMID 12658717)
